Caption: 1,25(OH)2D3 acts mediating lipid signalling pathways (protein kinase C pathway), phosphatidylinositol-3-kinase (PI3K)-AKT pathway and mitogen activated kinase (MAPK) pathways.
Paper: Vitamin D: Effect on Haematopoiesis and Immune System and Clinical Applications. Mayte Medrano, et al. Int J Mol Sci. 2018 Sep;19(9):2663. PMC6164750, Figure 2
Pathway figure: 1,25(OH)2D3 acts mediating lipid signalling pathways (protein kinase C pathway), phosphatidylinositol-3-kinase (PI3K)-AKT pathway and mitogen activated kinase (MAPK) pathways
